kmt2a (ZFIN:ZDB-GENE-080521-3)
Organism: Danio rerio
Type: Gene Ontology causal activity model

Annotated activities:
- kmt2a acts causally upstream of or within paraxial mesoderm development [genetic interaction: PMID 21784840]
- kmt2a acts causally upstream of or within hemopoiesis [mutant phenotype: PMID 21784840]
- kmt2a acts causally upstream of or within glial cell development [mutant phenotype: PMID 25284327]
- kmt2a acts causally upstream of or within neurogenesis [mutant phenotype: PMID 25284327]
- kmt2a acts causally upstream of or within nucleate erythrocyte development [mutant phenotype: PMID 21784840]